MNXR199444: reaction in the MetaNetX namespace

Reaction: [HypC dimer]-Fe-CO2 + a HypD [NiFe]-hydrogenase maturation protein = a [HypC/HypD dimer]-Fe-CO2 + a HypC [NiFe]-hydrogenase maturation protein
Not balanced or not checked.

The same reaction in each source database:
- MetaCyc RXN-22646: [HypC dimer]-Fe-CO2 + a HypD [NiFe]-hydrogenase maturation protein => a [HypC/HypD dimer]-Fe-CO2 + a HypC [NiFe]-hydrogenase maturation protein
